ADI1 (Homo sapiens): relations recorded in Comparative Toxicogenomics Database
Pathway Commons computed the links between genes from records about chemicals. Many just mean that two genes share a chemical or a treatment in the cited papers.

ADI1 has its expression controlled by NOG [PMID 27188386]; PPARA [PMID 19710929].
ADI1 is affected by 17beta-estradiol [PMID 20660070]; 2,3,7,8-tetrachlorodibenzodioxine [PMID 20044593]; 4,4'-sulfonyldiphenol [PMID 31601247, 34186270]; 5-aza-2'-deoxycytidine [PMID 23300844]; Bisphenol B [PMID 34186270]; CGP 52608 [PMID 28238834]; Resveratrol [PMID 22349766]; acrylamide [PMID 32763439]; all-trans-retinoic acid [PMID 23724009, 33167477]; aristolochic acid A [PMID 33212167]; atrazine [PMID 22378314]; belinostat [PMID 27188386]; benzo[a]pyrene [PMID 33278487]; bisphenol A [PMID 25181051, 30903817, 34186270, 37567409]; bisphenol F [PMID 34186270]; carbamazepine [PMID 25979313]; cisplatin [PMID 23300844, 27392435]; copper(II) sulfate [PMID 19549813]; cyclosporin A [PMID 20106945, 25562108]; diethylstilbestrol [PMID 36621641]; dorsomorphin [PMID 27188386]; dutasteride [PMID 20564326]; entinostat [PMID 27188386]; fulvestrant [PMID 31601247]; hydrogen peroxide [PMID 20044591].
ADI1 is affected by irinotecan [PMID 18927307]; ivermectin [PMID 32959892]; ketoconazole [PMID 36621641]; methotrexate [PMID 16817978]; methyl methanesulfonate [PMID 23649840, 26011545]; methylarsonous acid [PMID 24625837]; mibolerone [PMID 17786183]; ozone [PMID 35430440]; perfluorooctanoic acid [PMID 22609092]; phenylmercury acetate [PMID 26272509, 27188386]; picoxystrobin [PMID 33512557]; pirinixic acid [PMID 19710929]; potassium chromate [PMID 22714537]; potassium dichromate [PMID 23718831]; progesterone [PMID 20660070]; pyrimidifen [PMID 33512557]; rotenone [PMID 33512557]; silicon dioxide [PMID 25895662]; sunitinib [PMID 31533062]; valproic acid [PMID 17963808, 23179753, 25979313, 27188386, 29154799]; vorinostat [PMID 17593366, 20543569, 27188386].
ADI1 is in a complex with RORA.